# Carnitine O-palmitoyltransferase 1 (Carnitine O-palmitoyltransferase 1, liver isoform, CPT1A, UniProt P50416)

Organism: Homo sapiens
EC: 2.3.1.21
Copies in the complex: 6

## Function
Catalyzes the transfer of the acyl group of long-chain fatty acid-CoA conjugates onto carnitine, an essential step for the mitochondrial uptake of long-chain fatty acids and their subsequent beta-oxidation in the mitochondrion. Plays an important role in triglyceride metabolism.

## Reactions catalysed
Palmityl-CoA + L-Carnitine <=> L-Palmitoylcarnitine + Coenzyme A